coo (ZFIN:ZDB-GENE-070117-2001)
Organism: Danio rerio
Type: Gene Ontology causal activity model

Annotated activities:
- ZDB-GENE-070117-2001 acts causally upstream of or within developmental pigmentation [mutant phenotype: PMID 9007256]